cobaltous chloride
Cricetulus griseus, Comparative Toxicogenomics Database, MeSH C018021

Cobaltous chloride affects the localization of protein:
- HIF1A (PMID 15967517)

Cobaltous chloride results in decreased degradation of protein:
- HIF1A (PMID 15967517)

Cobaltous chloride results in increased expression of protein:
- HIF1A (PMID 15967517)

Cobaltous chloride results in increased expression of mRNA:
- HMOX1 (PMID 11356853)

Interactions in context:
- cobaltous chloride inhibits the reaction [Oxygen results in increased degradation of HIF1A protein] (PMID 15967517)
